Reaction: NADH (MNXM10) + (R)-1-Phenyl-2-aminoethanone (MNXM1100121) = (R)-1-Phenyl-2-aminoethanol (MNXM1100122) + NAD(+) (MNXM8)
Not balanced or not checked.
Compounds:
- NADH (MNXM10; chebi:57945), C21H27N7O14P2, charge -2, SMILES NC(=O)C1=CN([C@@H]2O[C@H](COP(=O)([O-])OP(=O)([O-])OC[C@H]3O[C@@H](N4C=NC5=C4N=CN=C5N)[C@H](O)[C@@H]3O)[C@@H](O)[C@H]2O)C=CC1
- (R)-1-Phenyl-2-aminoethanone (MNXM1100121; sabiorkM:30856)
- (R)-1-Phenyl-2-aminoethanol (MNXM1100122; sabiorkM:30857)
- NAD(+) (MNXM8; chebi:57540), C21H26N7O14P2, charge -1, SMILES NC(=O)C1=CC=C[N+]([C@@H]2O[C@H](COP(=O)([O-])OP(=O)([O-])OC[C@H]3O[C@@H](N4C=NC5=C4N=CN=C5N)[C@H](O)[C@@H]3O)[C@@H](O)[C@H]2O)=C1

The same reaction in each source database:
- SABIO-RK: NAD+ + (R)-1-Phenyl-2-aminoethanol = NADH + H+ + (R)-1-Phenyl-2-aminoethanone

Names: L-iditol 2-dehydrogenase
EC numbers: 1.1.1.14 (L-iditol 2-dehydrogenase)
Source identifiers: SABIO-RK 14909
MetaNetX MNXR172716
